Reactions of EC class 5.4.4 outside named pathways (BKMS-react)

- 9,12-octadecadienoate 8-hydroperoxide 8R-isomerase (EC 5.4.4.5): (8R,9Z,12Z)-8-hydroperoxyoctadeca-9,12-dienoate = (5S,8R,9Z,12Z)-5,8-dihydroxyoctadeca-9,12-dienoate
   note: natural substrates
   ids: MetaCyc RXN-12757; BRENDA BR49958
- hydroperoxy icosatetraenoate isomerase (EC 5.4.4.7): a hydroperoxyicosatetraenoate = a hydroxyepoxyicosatrienoate
   note: natural substrates
   ids: MetaCyc RXN-14947; BRENDA BR51062
- geraniol isomerase (EC 5.4.4.4); linalool isomerase (EC 5.4.4.8): geraniol = linalool
   note: natural substrates
   ids: MetaCyc RXN-18768; BRENDA BR52227,BS410839,BS440047
- hydroperoxy icosatetraenoate isomerase (EC 5.4.4.7): (12R)-HpETE = (5Z,9E,14Z)-(8R,11R,12R)-8-hydroxy-11,12-epoxyicosa-5,9,14-trienoate
   note: natural substrates
   ids: MetaCyc RXN-14952; BRENDA BS363385
- hydroperoxy icosatetraenoate isomerase (EC 5.4.4.7): (8S)-HpETE = (5Z,11Z,14Z)-(8S,9S,10R)-10-hydroxy-8,9-epoxyicosa-5,11,14-trienoate
   note: natural substrates
   ids: MetaCyc RXN-14953; BRENDA BS429100
- hydroperoxy icosatetraenoate isomerase (EC 5.4.4.7): (8R)-HpETE = 8-oxo-ETE + H2O
   note: natural substrates
   ids: MetaCyc RXN-14944; BRENDA BS429524
-  (EC 5.4.4): 2-Alkylmalic acid <=> 3-Alkylmalic acid
   note: a part of chain-elongation cycle (see R08792)   possibly two-step reaction (similar to ec 4.2.1.33, R03968+R04001)   general reaction (see R08620, R08624, R08628, R08634, R08641 and R08645); natural substrates
   ids: KEGG R08681
- hydroperoxy icosatetraenoate isomerase (EC 5.4.4.7): (12S)-HpETE = (5Z,8Z,14Z)-(10R,11S,12S)-10-hydroxy-11,12-epoxyicosa-5,8,14-trienoate
   note: natural substrates
   ids: MetaCyc RXN-14951
-  (EC 5.4.4.M2): 4-(phosphooxy)pentanoyl-CoA + H2O = 3-hydroxypentanoyl-CoA + phosphate
   note: natural substrates
   ids: MetaCyc RXN-19191
- hydroperoxy icosatetraenoate isomerase (EC 5.4.4.7): (12R)-HpETE = hepoxilin A3
   note: natural substrates
   ids: MetaCyc RXN-21585
- hydroperoxy icosatetraenoate isomerase (EC 5.4.4.7): 9R-HPODE-esterified omega-hydroxyacyl-sphingosine = epoxylated esterified omega-hydroxyacyl-sphingosine
   note: natural substrates, generic
   ids: MetaCyc RXN-23025
- 9,12-octadecadienoate 8-hydroperoxide 8S-isomerase (EC 5.4.4.6): oleate + O2 = (9Z)-7,8-dihydroxyoctadeca-9-enoic acid
   note: natural substrates
   ids: BRENDA BS444384
- hydroperoxy icosatetraenoate isomerase (EC 5.4.4.7): (5S)-HPETE = (7R)-hydroxy-(5S,6S)-epoxyeicosa-(8Z,11Z,14Z)-trienoic acid + H2O
   note: natural substrates
   ids: BRENDA BS429097
- 9,12-octadecadienoate 8-hydroperoxide 8R-isomerase (EC 5.4.4.5); 9,12-octadecadienoate 8-hydroperoxide 8S-isomerase (EC 5.4.4.6): (8R,9Z,12Z)-8-hydroperoxy-10,12-octadecadienoate = (7S,8S,9Z,12Z)-7,8-dihydroxyoctadeca-9,12-dienoate
   note: natural substrates
   ids: BRENDA BS415498
- 9,12-octadecadienoate 8-hydroperoxide 8S-isomerase (EC 5.4.4.6): linoleate = (7S,8S,9Z,12Z)-7,8-dihydroxyoctadeca-9,12-dienoate
   note: natural substrates
   ids: BRENDA BS444359
- linalool isomerase (EC 5.4.4.8): geraniol = (R)-linalool + (S)-linalool
   note: natural substrates
   ids: BRENDA BS440241
- hydroperoxy icosatetraenoate isomerase (EC 5.4.4.7): (12R)-hydroperoxyeicosatetraenoic acid = (8R)-hydroxy-(11R,12R)-epoxyeicosa-(5Z,9E,14Z)-trienoic acid + 12-oxoeicosatetraenoic acid
   note: natural substrates
   ids: BRENDA BS429079